MNXR164688: reaction in the MetaNetX namespace

Reaction: an undecaketide-[rifamycin-PKS] = a holo acp domain within a [polyketide synthase] + prostreptovaricin
Mass and charge balanced.
EC numbers: 2.3.1.M73

The same reaction in each source database:
- MetaCyc RXN-20258: an undecaketide-[streptovaricin-PKS] => prostreptovaricin + a holo acp domain within a [polyketide synthase]
